Repression of the HMGB1-TLR4-NFKB Signaling Pathway by Safflower Yellow May Improve Spinal Cord Injury
The Repression of the HMGB1-TLR4-NF-κB Signaling Pathway by Safflower Yellow May Improve Spinal Cord Injury. Lu Wang, et al. Front Neurosci. 2021;15:803885. PMC8740221, F3

The role of SY in SCI. SY moderates the release of pro-inflammatory factors (TNF-α, IL-6, and IL-1β). Additionally, SY inhibits IκBα phosphorylation and p53 nuclear translocation. Thus, SY can suppress the TLR-4-NF-κB signaling pathway.

Automatic matches of the figure's words to Homo sapiens gene names (unchecked): NFKBIA, CD40, ARHGEF7, ASCC1, H3P40, AP1S2, TRAF1, TRAF2, TRAF3, TRAF4, TRAF5, TRAF6, TRAF7, ATP8A2, TNF, RELA, SYT1, GORASP1, WNK1
